Biosynthesis of griseoviridin, fijimycin A in Streptomyces griseoviridis

Organism: Streptomyces griseoviridis (NCBI taxon 45398)
Biosynthetic class: NRPS, Type I (release by macrolactonization); PKS, Trans-AT type I
Locus: JX508597.1, positions 13530-118200. Evidence linking the locus to the compound: Knock-out studies
Annotation: completeness complete, quality questionable.

VG is synthesised by the NRPS within this cluster whereas GV is hybrid PK-NRP and as such utilises the PKS machinery also.

Compounds
- griseoviridin: also called pristinamycin IIA, virginiamycin m; C22H27N3O7S, 477.1570 Da; SMILES [H][C@@]12CS\C(=C/C[C@@H](C)OC1=O)C(=O)NC\C=C\C=C\[C@@H](O)C[C@H](O)CC1=NC(=CO1)C(=O)N2; bioactivity: antibacterial, antifungal; structure evidence: NMR [doi:10.1016/0304-4165(94)90035-3]; database ids npatlas:NPA02368
- fijimycin A: C44H62N8O11, 878.4538 Da; SMILES [H][C@]12C[C@@H](O)CN1C(=O)[C@@H](CC(C)C)NC(=O)[C@@H](NC(=O)C1=NC=CC=C1O)[C@@H](C)OC(=O)[C@H](N(C)C(=O)[C@H](C)NC(=O)[C@H](C(C)C(C)C)N(C)C(=O)CN(C)C2=O)C1=CC=CC=C1; bioactivity: antibacterial, antifungal; structure evidence: MS/MS [doi:10.1016/j.bmc.2011.06.053]; database ids npatlas:NPA019593

Assembly line
Module 0 on sgvD1 (NRPS type1): adenylation selecting 3-hydroxypicolinic acid [Sequence-based prediction]
Module 1 on sgvD2 (NRPS type1): condensation (LCL) - adenylation selecting threonine [Structure-based inference]
Module 2 on sgvD2 (NRPS type1): condensation (LCL) - adenylation selecting leucine [Structure-based inference] - epimerase
Module A3 on AGN74886.1 (NRPS type1): condensation (DCL) - adenylation selecting 4R-hydroxyproline [Structure-based inference] - epimerase
Module 4 on AGN74885.1 (NRPS type1): condensation (DCL) - adenylation selecting glycine [Structure-based inference] - methyltransferase
Module 5 on AGN74885.1 (NRPS type1): condensation (LCL) - adenylation selecting 3-methylleucine [Structure-based inference] - methyltransferase
Module 6 on AGN74885.1 (NRPS type1): condensation (LCL) - adenylation selecting alanine [Structure-based inference]
Module A7 on AGN74885.1 (NRPS type1): condensation (LCL) - adenylation selecting phenylglycine [Structure-based inference] - methyltransferase
Module B3 on AGN74892.1 (NRPS type1): condensation - adenylation selecting glycine [Structure-based inference]
Module B7 on AGN74895.1 (NRPS type1): adenylation selecting serine [Structure-based inference]
Module B9 on AGN74898.1 (NRPS type1): adenylation selecting cysteine [Structure-based inference]
Module B1 on AGN74892.1 (PKS trans at): ketosynthase - ketoreductase (stereochemistry B) - ACP
Module B2 on AGN74892.1 (PKS trans at): ketosynthase - dehydratase - ketoreductase (stereochemistry B) - ACP
Module B4 on AGN74893.1 (PKS trans at): ketosynthase - dehydratase - ketoreductase (stereochemistry B) - ACP
Module B5 on AGN74894.1 (PKS trans at): ketosynthase - ketoreductase (stereochemistry A) - ACP
Module B6 on AGN74894.1 (PKS trans at): ketosynthase - ACP
Module B8 on AGN74895.1 (PKS trans at): ketosynthase - ACP
Module 0 on AGN74892.1 (PKS trans at starter): ACP

Genes, in cluster order
- sgvR3 (AGN74872.1): SARP-type regulator. predicted role: regulatory
- sgvT1 (AGN74873.1): major facilitator transporter. predicted role: transport
- sgvG (AGN74874.1): branched-chain amino acid aminotransferase. domain order Aminotran_4
- sgvM (AGN74875.1): methyltransferase. predicted role: biosynthetic, additional
- sgvD2 (AGN74876.1): nonribosomal peptide synthetase. predicted role: biosynthetic; domain order Condensation_Starter - AMP-binding - PCP - Condensation_LCL - AMP-binding - PCP - Epimerization - TIGR01720 - NRPS-COM_Cterm
- sgvI (AGN74877.1): type ii thioestrerase. predicted role: biosynthetic, additional; domain order Thioesterase
- sgvF (AGN74878.1): flavin-dependent oxidoreductase. predicted role: other
- sgvU (AGN74879.1): hypothetical protein. predicted role: biosynthetic, additional; domain order PP-binding
- sgvD1 (AGN74880.1): 3-hydroxypicolinic acid:AMP ligase. predicted role: biosynthetic, additional; domain order AMP-binding
- sgvL (AGN74881.1): L-lysine 2-aminotransferase. predicted role: biosynthetic, additional; domains DegT_DnrJ_EryC1
- sgvO (AGN74882.1): 4-oxalocrotonate tautomerase
- sgvN (AGN74883.1): phenylacetyl-CoA dioxygenase. predicted role: biosynthetic, additional; domain order ECH
- AGN74884.1: MbtH domain-containing protein. predicted role: biosynthetic, additional
- AGN74885.1: nonribosomal peptide synthetase. predicted role: biosynthetic; domain order Condensation_DCL - AMP-binding - nMT - PCP - Condensation_LCL - AMP-binding - nMT - PCP - Condensation_LCL - AMP-binding - PCP - Condensation_LCL - AMP-binding - nMT - PCP - Thioesterase
- AGN74886.1: nonribosomal peptide synthetase. predicted role: biosynthetic; domain order NRPS-COM_Nterm - Condensation_DCL - AMP-binding - PCP - Epimerization - TIGR01720
- AGN74887.1: branched-chain alpha-keto acid dehydrogenase E1 subunit alpha. predicted role: biosynthetic, additional; domains DXP_synthase_N
- AGN74888.1: branched-chain alpha-keto acid dehydrogenase E1 subunit beta. predicted role: biosynthetic, additional
- AGN74889.1: branched-chain alpha-keto acid dehydrogenase E2
- AGN74890.1: ABC transporter. predicted role: transport
- AGN74891.1: P450-like monooxygenase. predicted role: biosynthetic, additional; domains p450
- AGN74892.1: nonribosomal peptide synthetase/polyketide synthase hybrid protein. predicted role: biosynthetic; domain order PKS_PP - PKS_KS(Trans-AT-KS) - PKS_DHt - PKS_KR - PKS_PP - PKS_KS(Trans-AT-KS) - PKS_DHt - PKS_DH - PKS_KR - PKS_PP - Condensation_LCL - AMP-binding - PCP
- AGN74893.1: nonribosomal peptide synthetase/polyketide synthase hybrid protein. predicted role: biosynthetic; domain order PKS_KS(Hybrid-KS) - PKS_DH2 - PKS_KR - ACP - PKS_KS(Trans-AT-KS)
- AGN74894.1: nonribosomal peptide synthetase/polyketide synthase hybrid protein. predicted role: biosynthetic; domain order PKS_KS(Trans-AT-KS) - PKS_DHt - PKS_KR - PKS_PP - PKS_KS(Trans-AT-KS) - PKS_DHt - PP-binding
- AGN74895.1: nonribosomal peptide synthetase/polyketide synthase hybrid protein. predicted role: biosynthetic; domain order Heterocyclization - Heterocyclization - AMP-binding - PP-binding - PKS_KS(Trans-AT-KS) - PP-binding
- AGN74896.1: nonribosomal peptide synthetase/polyketide synthase hybrid protein. predicted role: biosynthetic, additional; domain order Condensation_LCL - PCP - Epimerization - Condensation_DCL - PCP - Thioesterase
- AGN74897.1: acyltransferase. predicted role: biosynthetic; domain order PKS_AT
- AGN74898.1: nonribosomal peptide synthetase. predicted role: biosynthetic; domain order PKS_PP - AMP-binding
- AGN74899.1: EmrB/QacA subfamily drug resistance transporter. predicted role: transport
- AGN74900.1: streptogramin B lyase
- AGN74901.1: sarcosine oxidase. predicted role: biosynthetic, additional; domains DAO
- AGN74902.1: SARP-type regulator. predicted role: regulatory
- AGN74903.1: TetR-type regulator. predicted role: regulatory
- AGN74904.1: ketoreductase. predicted role: biosynthetic, additional; domain order PKS_KR
- AGN74905.1: AfsA-like gamma-butyrolactone biosynthetic protein. predicted role: biosynthetic; domains AfsA
- AGN74906.1: gamma-butyrolactone receptor. predicted role: regulatory
- AGN74907.1: phosphatase

References: PMID 23161816, PMID 24782066, PMID 24617259, doi:10.1016/0304-4165(94)90035-3, doi:10.1016/j.bmc.2011.06.053